# Ltb4r2
Organism: Mus musculus
Protein name: Leukotriene B4 receptor 2

Ligands in cell-cell communication lists:
- 12-HETE: listed by MEBOCOST; metabolite receptor
- 12-Keto-leukotriene B4: listed by MEBOCOST; metabolite receptor
- 12S-HHT: listed by MEBOCOST; metabolite receptor
- 12oxoLTB4 (made or released through Ptgr1): listed by CellChatDB v2; 12oxoLTB5 signalling; non-protein signaling; PMID 33037400
- 6-trans-Leukotriene B4: listed by MEBOCOST; metabolite receptor
- Agt (Angiotensinogen): listed by NicheNet v1; predicted
- Avp (Vasopressin-neurophysin 2-copeptin): listed by NicheNet v1; predicted
- Cck (Cholecystokinin): listed by NicheNet v1; predicted
- Edn1 (Endothelin-1): listed by NicheNet v1; predicted
- Edn2 (Endothelin-2): listed by NicheNet v1; predicted
- Edn3 (Endothelin-3): listed by NicheNet v1; predicted
- F2 (Prothrombin): listed by NicheNet v1; predicted
- Gast (Gastrin): listed by NicheNet v1; predicted
- Gcg (Pro-glucagon): listed by NicheNet v1; predicted
- Ghrl (Appetite-regulating hormone): listed by NicheNet v1; predicted
- Gnrh1 (Progonadoliberin-1): listed by NicheNet v1; predicted
- Grp (Gastrin-releasing peptide): listed by NicheNet v1; predicted
- Hcrt (Hypocretin neuropeptide precursor): listed by NicheNet v1; predicted
- LTB4 (made or released through Lta4h): listed by CellChatDB v2; CysLTs signalling; non-protein signaling; PMID 33753496
- Leukotriene B4: listed by MEBOCOST; metabolite receptor
- Nmb (Neuromedin-B): listed by NicheNet v1; predicted
- Npff (Pro-FMRFamide-related neuropeptide FF): listed by NicheNet v1; predicted
- Nts (Neurotensin/neuromedin N): listed by NicheNet v1; predicted
- Oxt (Oxytocin-neurophysin 1): listed by NicheNet v1; predicted
- Pmch (Pro-MCH): listed by NicheNet v1; predicted
- Prok1 (Prokineticin-1): listed by NicheNet v1; predicted
- Qrfp (Orexigenic neuropeptide QRFP): listed by NicheNet v1; predicted
- Saa1 (Serum amyloid A-1 protein): listed by NicheNet v1; predicted
- Trh (Pro-thyrotropin-releasing hormone): listed by NicheNet v1; predicted
- Uts2 (Urotensin-2): listed by NicheNet v1; predicted
- Uts2b (Urotensin-2B): listed by NicheNet v1; predicted
- Xcl1 (Lymphotactin): listed by NicheNet v1; predicted